MNXR185084: oleuropein beta-glucosidase

Reaction: D-glucose (MNXM1364061) + oleuropein aglycone (MNXM818575) = oleuropein (MNXM726518) + H2O (WATER)
Mass and charge balanced.
Compounds:
- D-glucose (MNXM1364061; chebi:4167), C6H12O6, charge 0, SMILES OC[C@H]1OC(O)[C@H](O)[C@@H](O)[C@@H]1O
- oleuropein aglycone (MNXM818575; metacycM:CPD-20219), C19H22O8, charge 0, SMILES C/C=C1\[C@H](CC(=O)OCCC2=CC=C(O)C(O)=C2)C(C(=O)OC)=CO[C@@H]1O
- oleuropein (MNXM726518; chebi:7747), C25H32O13, charge 0, SMILES C/C=C1/[C@H](O[C@@H]2O[C@H](CO)[C@@H](O)[C@H](O)[C@H]2O)OC=C(C(=O)OC)[C@H]1CC(=O)OCCC1=CC(O)=C(O)C=C1
- H2O (WATER; mnx:WATER), H2O, charge 0, SMILES [H]O[H]
EC numbers: 3.2.1.206 (oleuropein beta-glucosidase)

The same reaction in each source database:
- MetaCyc RXN-18857: oleuropein + H2O => oleuropein aglycone + D-glucopyranose
- ModelSEED rxn43323: H2O + Oleuropein = D-Glucose + methyl (2S,3E,4S)-4-{2-[2-(3,4-dihydroxyphenyl)ethoxy]-2-oxoethyl}-3-ethylidene-2-hydroxy-3,4-dihydro-2H-pyran-5-carboxylate
